Autophagy Regulation on Pyroptosis: Mechanism and Medical Implication in Sepsis
Autophagy Regulation on Pyroptosis: Mechanism and Medical Implication in Sepsis. Ran Guo, et al. Mediators Inflamm. 2021;2021:9925059. PMC8253640, F1

Canonical and noncanonical pyroptosis pathways. The canonical pyroptosis pathway requires the involvement of inflammasomes. Inflammasomes are multiprotein complexes assembled in response to external stimuli, such as hypoxia, injury, toxins, and pathogens. A typical inflammasome contains a pattern recognition receptor and a downstream adaptor such as apoptosis-associated speck-like (ASC) protein. Four main inflammasomes have been identified: NLR members NOD-, LRR-, and pyrin domain containing 1 (NLRP1); pyrin domain containing 3 (NLRP3); NOD-, LRR-, and caspase recruitment domain containing 4 (NLRC4); and absent in melanoma 2 (AIM2), a sensor for nucleic acids. Different inflammasomes receive different stimulatory signals. Activation of inflammasomes promotes maturation of procaspase-1 into caspase-1, which further cleaves immature prointerleukin- (pro-IL-) 1β and pro-IL-18 into mature IL-1β and IL-18. Caspase-1 cleaves GSDMD into N- and C-terminal components. The N-terminal domains bind to cell membranes to form oligomeric pores, causing lytic cell death. In the noncanonical pyroptosis pathway, caspase-11 and caspase-4/5 are involved and inflammasomes are not needed. The stimulatory signals mainly come from Gram-negative bacterial lipopolysaccharide (LPS). LPS activates caspase-11 (caspase-4/5 in humans) directly and mature caspase-4/5/11 cleave GSDMD to trigger pyroptosis. Caspase-4/5/11 do not have the function to process pro-IL-1β and pro-IL-18 into mature IL-1β and IL-18. However, inflammatory cytokines released in the noncanonical pyroptosis pathway have been observed, which indicates the probable interaction between the two pathways.

Text mining of the figure suggests these Homo sapiens genes: GSDMD, SMR3B, PNRC1, SMR3A, PRR4, OPRPN, IL18, IRF6, IL1B, IL3
